Relations of Homo sapiens H2BC4 in Comparative Toxicogenomics Database, through Pathway Commons

H2BC4 is affected by (-)-demecolcine [PMID 23649840]; 17beta-estradiol [PMID 19167446, 22574217]; Copper [PMID 20971185]; Enterolactone [PMID 19167446]; Lactic Acid [PMID 30851411]; Licochalcone B [PMID 33647349]; N(alpha)-methyl-L-tryptophan [PMID 31054353]; Vincristine [PMID 23649840]; aflatoxin B1 [PMID 27153756]; all-trans-retinoic acid [PMID 7501971, 17185360, 17428788, 17761849, 17851529, 22879880 and 3 more]; alpha phellandrene [PMID 25075043]; aristolochic acid A [PMID 33212167]; berberine [PMID 27311644]; bilirubin IXalpha [PMID 20196124]; bisphenol A [PMID 29275510]; cisplatin [PMID 27392435]; cobalt dichloride [PMID 19320972]; copper(II) sulfate [PMID 19549813]; coumestrol [PMID 19167446]; doxorubicin [PMID 25529476]; ethanol [PMID 23378141]; formaldehyde [PMID 23649840]; hydrogen peroxide [PMID 20044591]; isotretinoin [PMID 20436886]; ivermectin [PMID 32959892].
H2BC4 is affected by lucanthone [PMID 21148553]; menadione [PMID 20044591]; methyl methanesulfonate [PMID 23649840]; paracetamol [PMID 21420995, 29067470]; silicon dioxide [PMID 19073995, 23806026, 25351596]; sodium arsenite [PMID 24516582]; sodium dodecyl sulfate [PMID 31734321]; thapsigargin [PMID 22378314]; urethane [PMID 28818685]; valproic acid [PMID 28001369].